Signed pathway graph from NCI-PID. Organism: Homo sapiens.

- S1P/S1P4/Gi is a complex of Gi family, S1P, S1PR4
- S1P/S1P4/Gi activates or gives rise to (+) ERK1-2-active; CDC42/GTP; PLCG1
- S1P/S1P5/Gi is a complex of Gi family, S1P, S1PR5
- CDC42/GDP activates or gives rise to (+) CDC42/GTP
- CDC42/GTP promotes (+) cell migration (process)
- ERK1-2 activates or gives rise to (+) ERK1-2-active
- S1P/S1P4/G12/G13 is a complex of G12/G13, S1P, S1PR4
- S1P/S1P4/G12/G13 activates or gives rise to (+) RHOA
- S1P/S1P5/G12 is a complex of GNA12, S1P, S1PR5

Genes (6): CDC42, GNA12, PLCG1, RHOA, S1PR4, S1PR5

Pathway: S1P4 pathway